Organism: Homo sapiens
Location: Membrane; Single-pass type I membrane protein
General function: Involved in voltage-gated sodium channel activity
Specific function: Crucial in the assembly, expression, and functional modulation of the heterotrimeric complex of the sodium channel. The subunit beta-1 can modulate multiple alpha subunit isoforms from brain, skeletal muscle, and heart. Its association with neurofascin may target the sodium channels to the nodes of Ranvier of developing axons and retain these channels at the nodes in mature myelinated axons
Domains: ig (PF00047)

Pathways
3-Methylthiofentanyl Action Pathway (SMP00679); Alfentanil Action Pathway (SMP00413); Alvimopan Action Pathway (SMP00685); Anileridine Action Pathway (SMP00674); Benzocaine Action Pathway (SMP00392); Bupivacaine Action Pathway (SMP00393); Buprenorphine Action Pathway (SMP00684); Carfentanil Action Pathway (SMP00414); Chloroprocaine Action Pathway (SMP00394); Citalopram Action Pathway (SMP00424); Cocaine Action Pathway (SMP00395); Codeine Action Pathway (SMP00405); Desipramine Action Pathway (SMP00423); Dezocine Action Pathway (SMP00676); Dibucaine Action Pathway (SMP00396); Dihydromorphine Action Pathway (SMP00689); Dimethylthiambutene Action Pathway (SMP00680); Diphenoxylate Action Pathway (SMP00675); Escitalopram Action Pathway (SMP00425); Ethylmorphine Action Pathway (SMP00681); Fentanyl Action Pathway (SMP00415); Fluoxetine Action Pathway (SMP00426); Heroin Action Pathway (SMP00407); Hydrocodone Action Pathway (SMP00411); Hydromorphone Action Pathway (SMP00410); Imipramine Action Pathway (SMP00422); Ketobemidone  Action Pathway (SMP00690); Levallorphan Action Pathway (SMP00683); Levobupivacaine Action Pathway (SMP00397); Levomethadyl Acetate Action Action Pathway (SMP00677); Levorphanol Action Pathway (SMP00673); Lidocaine (Local Anaesthetic) Action Pathway (SMP00398); Lidocaine (Local Anaesthetic) Metabolism Pathway (SMP00620); Mepivacaine Action Pathway (SMP00399); Methadone Action Pathway (SMP00408); Methadyl Acetate Action Pathway (SMP00678); Morphine Action Pathway (SMP00406); Nalbuphine Action Pathway (SMP00691); Naloxone Action Pathway (SMP00688); Naltrexone Action Pathway (SMP00687); Nicotine Action Pathway (SMP00431); Oxybuprocaine Action Pathway (SMP00400); Oxycodone Action Pathway (SMP00409); Oxymorphone Action Pathway (SMP00412); Pentazocine Action Pathway (SMP00686); Prilocaine Action Pathway (SMP00401); Procaine Action Pathway (SMP00402); Proparacaine Action Pathway (SMP00403); Propoxyphene Action Pathway (SMP00672); Remifentanil Action Pathway (SMP00416); Ropivacaine Action Pathway (SMP00404); Sufentanil Action Pathway (SMP00417); Tramadol Action Action Pathway (SMP00671)

Associated metabolites
Sodium; Zonisamide (PMID 20025128, 18433351, 20001433, 14704463, 19948168, 15511691, 19557119)

References
PMID 15489334, PMID 8394762, PMID 8125980, PMID 7851891, PMID 18464934, PMID 9697698, PMID 19522081

Protein: Sodium channel subunit beta-1 (gene SCN1B, UniProt Q07699, HMDBP09079, locus 19q13.1)